# S-adenosyl-L-methionine:(R)-reticuline 7-O-methyltransferase
KEGG reaction R10606

[Equation]
(R)-Reticuline + S-Adenosyl-L-methionine <=> (-)-Laudanidine + S-Adenosyl-L-homocysteine

[Compounds]
  S-Adenosyl-L-methionine (C00019, C15H22N6O5S)
  S-Adenosyl-L-homocysteine (C00021, C14H20N6O5S)
  (R)-Reticuline (C05178, C19H23NO4)
  (-)-Laudanidine (C09555, C20H25NO4)

[Substrate-product pairs]
  S-Adenosyl-L-methionine / S-Adenosyl-L-homocysteine (RC00003)
  (R)-Reticuline / (-)-Laudanidine (RC00392)

[Enzymes]
  (R,S)-reticuline 7-O-methyltransferase (EC 2.1.1.291)
